# AKAP9
Type: protein
Organism: Homo sapiens
Identifier: Q99996
Protein name: A-kinase anchor protein 9

Curated causal relations that act on it:
- ITGAL (Integrin alpha-L) up-regulates the activity of AKAP9 by binding.
  Evidence (PMID 16339516; Homo sapiens, HUT-78 cell): However, association of CG-NAP/AKAP450 was signifi-cantly enhanced at 37°C in LFA-1-activated cells triggered toundergo motility. Taken together, our findings provide the first definitiveevidence that the protein CG-NAP/AKAP450 is a key scaffoldingcomponent of the multimolecular complex assembled in T cellsupon LFA cross-linking and is functionally indispensable for cellpolarity and migration induced by this integrin.